Identifying Drug Sensitivity Subnetworks with NETPHIX
Identifying Drug Sensitivity Subnetworks with NETPHIX. Yoo-Ah Kim, et al. iScience. 2020 Oct 23;23(10):101619. PMC7566085, F4

Examples of Predicted Drug Combinations Supported by Independent EvidenceThe candidate drug pairs (connected by red lines) that are identified based on NETPHIX modules and supported by the literature survey are shown.(A–D) The panels are organized by different drug target pathways: (A) RTK inhibitors (inside blue boxes); (B) MEK/RAF inhibitors (turquoise boxes); (C) AKT/MDM2 inhibitors (magenta boxes); (D) HDAC inhibitors (orange boxes). The name of each drug is displayed next to its target protein, and their predicted combination partners are connected by red lines. Drugs with the same interaction partners are connected by brackets. The genes/nodes are color coded as follows: orange (DNA processing), magenta (PIK/AKT/mTOR pathway), turquoise (MAPK pathway), green (cell cycle), blue half-moons (Receptors Tyrosine Kinases), dark green (BRT is a non-receptor Tyrosine Kinase).

Text mining of the figure suggests these Homo sapiens genes: ERBB2, EGFR, BCR, BTK, MDM4, ATM, MYC, RB1, MDM2, VILL, TOP1
